Dexamethasone (part 3 of 7)
Rattus norvegicus, Comparative Toxicogenomics Database, MeSH D003907

- INS1 protein inhibits the reaction [Dexamethasone results in decreased acetylation of FOXO1 protein] (PMID 20181797)
- INS1 protein inhibits the reaction [Dexamethasone results in decreased phosphorylation of FOXO1 protein] (PMID 20181797)
- Niacinamide inhibits the reaction [Dexamethasone results in decreased acetylation of FOXO1 protein] (PMID 20181797)
- Testosterone inhibits the reaction [Dexamethasone results in increased expression of FOXO1 mRNA] (PMID 20032058, 21094144)
- Dexamethasone promotes the reaction [Tetrachlorodibenzodioxin results in increased expression of FOXQ1 mRNA] (PMID 17690134)
- Mifepristone inhibits the reaction [Dexamethasone promotes the reaction [Tetrachlorodibenzodioxin results in increased expression of FOXQ1 mRNA]] (PMID 17690134)
- Dexamethasone inhibits the reaction [Freund's Adjuvant results in increased expression of FST mRNA] (PMID 21149847)
- [Dexamethasone co-treated with Colforsin] results in increased expression of G6PC1 mRNA (PMID 18972406)
- [Dexamethasone co-treated with Cyclic AMP] results in increased expression of G6PC1 mRNA (PMID 22676303)
- Fatty Acids analog inhibits the reaction [[Dexamethasone co-treated with Cyclic AMP] results in increased expression of G6PC1 mRNA] (PMID 22676303)
- INS protein inhibits the reaction [Dexamethasone results in increased expression of G6PC1 mRNA] (PMID 18972406)
- Testosterone inhibits the reaction [Dexamethasone results in increased expression of GABRR2 mRNA] (PMID 20032058)
- Mifepristone inhibits the reaction [Dexamethasone results in increased expression of GAD1 mRNA] (PMID 32445661)
- Testosterone inhibits the reaction [Dexamethasone results in increased expression of GADD45B mRNA] (PMID 20032058)
- Testosterone inhibits the reaction [Dexamethasone results in decreased expression of GALNT16 mRNA] (PMID 20032058)
- Testosterone inhibits the reaction [Dexamethasone results in decreased expression of GAMT mRNA] (PMID 20032058)
- [beta-glycerophosphoric acid co-treated with Ascorbic Acid co-treated with Dexamethasone] affects the expression of GCLC mRNA (PMID 27028516)
- Hydrogen Peroxide affects the reaction [[beta-glycerophosphoric acid co-treated with Ascorbic Acid co-treated with Dexamethasone] affects the expression of GCLC mRNA] (PMID 27028516)
- Quercetin affects the reaction [Hydrogen Peroxide affects the reaction [[beta-glycerophosphoric acid co-treated with Ascorbic Acid co-treated with Dexamethasone] affects the expression of GCLC mRNA]] (PMID 27028516)
- Mifepristone inhibits the reaction [Dexamethasone results in decreased expression of GDNF mRNA] (PMID 30359671)
- Testosterone inhibits the reaction [Dexamethasone results in decreased expression of GFRA1 mRNA] (PMID 20032058)
- Dexamethasone promotes the reaction [Triiodothyronine results in increased expression of GH1 mRNA] (PMID 15240998)
- Alitretinoin promotes the reaction [Dexamethasone results in increased expression of GHRH mRNA] (PMID 17090972)
- Tretinoin promotes the reaction [Dexamethasone results in increased expression of GHRH mRNA] (PMID 17090972)
- Triiodothyronine promotes the reaction [Dexamethasone results in increased expression of GHRH mRNA] (PMID 17090972)
- Dexamethasone inhibits the reaction [nitrofen results in decreased expression of GLP1R mRNA] (PMID 23354098)
- Enalaprilat inhibits the reaction [Dexamethasone results in decreased expression of GLUD1 mRNA] (PMID 32494933)
- [Lithium Chloride co-treated with Pilocarpine] affects the reaction [Dexamethasone results in decreased expression of GLUD1 mRNA] (PMID 32494933)
- Enalaprilat inhibits the reaction [Dexamethasone results in decreased expression of GLUD2 mRNA] (PMID 32494933)
- [Lithium Chloride co-treated with Pilocarpine] affects the reaction [Dexamethasone results in decreased expression of GLUD2 mRNA] (PMID 32494933)
- Testosterone inhibits the reaction [Dexamethasone results in decreased expression of GNAZ mRNA] (PMID 20032058)
- Testosterone inhibits the reaction [Dexamethasone results in decreased expression of GNG3 mRNA] (PMID 20032058)
- Testosterone inhibits the reaction [Dexamethasone results in increased expression of GNMT mRNA] (PMID 20032058)
- Testosterone inhibits the reaction [Dexamethasone results in increased expression of GOLM1 mRNA] (PMID 20032058)
- Testosterone inhibits the reaction [Dexamethasone results in increased expression of GPNMB mRNA] (PMID 20032058)
- Testosterone inhibits the reaction [Dexamethasone results in decreased expression of GPR37 mRNA] (PMID 20032058)
- Ubiquinone inhibits the reaction [Dexamethasone results in increased activity of GPT protein] (PMID 35866224)
- Dexamethasone inhibits the reaction [Lipopolysaccharides results in decreased activity of GPX1 protein] (PMID 26360969)
- Testosterone inhibits the reaction [Dexamethasone results in increased expression of GPX3 mRNA] (PMID 20032058)
- Testosterone inhibits the reaction [Dexamethasone results in decreased expression of GRIN2B mRNA] (PMID 20032058)
- Testosterone inhibits the reaction [Dexamethasone results in decreased expression of GRIN3B mRNA] (PMID 20032058)
- Testosterone inhibits the reaction [Dexamethasone results in decreased expression of GRK6 mRNA] (PMID 20032058)
- [Dexamethasone co-treated with Lithium Chloride co-treated with Pilocarpine] affects the expression of GRM1 mRNA (PMID 32494933)
- Enalaprilat inhibits the reaction [Dexamethasone results in increased expression of GRM1 mRNA] (PMID 32494933)
- PPARG protein inhibits the reaction [Dexamethasone results in increased expression of GSDMD protein] (PMID 38286393)
- Dexamethasone results in increased expression of and results in decreased phosphorylation of GSK3B protein (PMID 20501703)
- Dexamethasone inhibits the reaction [Lipopolysaccharides results in decreased activity of GSR protein] (PMID 26360969)
- Dexamethasone inhibits the reaction [NFE2L2 protein results in increased expression of GSTA2 mRNA] (PMID 15870285)
- Dexamethasone inhibits the reaction [oltipraz results in increased expression of GSTA2 mRNA] (PMID 15870285)
- Dexamethasone inhibits the reaction [oltipraz results in increased expression of GSTA2 protein] (PMID 15870285)
- Dexamethasone promotes the reaction [2-tert-butylhydroquinone results in increased expression of and results in increased activity of GSTA2 protein] (PMID 7587946)
- Dexamethasone promotes the reaction [2-tert-butylhydroquinone results in increased expression of GSTA2 mRNA] (PMID 7587946)
- Dexamethasone promotes the reaction [benz(a)anthracene results in increased activity of GSTA2 protein] (PMID 7587946)
- Dexamethasone promotes the reaction [benz(a)anthracene results in increased expression of GSTA2 mRNA] (PMID 7587946)
- Dexamethasone promotes the reaction [Tetrachlorodibenzodioxin results in increased activity of GSTA2 protein] (PMID 7587946)
- Dexamethasone promotes the reaction [Tetrachlorodibenzodioxin results in increased expression of GSTA2 mRNA] (PMID 17690134)
- Glucocorticoids inhibits the reaction [Dexamethasone results in increased expression of GSTA2 mRNA] (PMID 9614203)
- Mifepristone inhibits the reaction [Dexamethasone promotes the reaction [Tetrachlorodibenzodioxin results in increased expression of GSTA2 mRNA]] (PMID 17690134)
- Testosterone inhibits the reaction [Dexamethasone results in increased expression of GSTM2 mRNA] (PMID 20032058)
- Testosterone inhibits the reaction [Dexamethasone results in increased expression of GSTM5 mRNA] (PMID 20032058)
- Acetylcarnitine affects the reaction [Dexamethasone results in decreased expression of GSTP1 mRNA] (PMID 21986892)
- Melatonin affects the reaction [Dexamethasone results in decreased expression of GSTP1 mRNA] (PMID 21986892)
- Testosterone inhibits the reaction [Dexamethasone results in decreased expression of GUCA1A mRNA] (PMID 20032058)
- Testosterone inhibits the reaction [Dexamethasone results in decreased expression of HAO1 mRNA] (PMID 20032058)
- HDAC1 protein inhibits the reaction [Dexamethasone results in increased expression of UCP3 mRNA] (PMID 17884810)
- Dexamethasone promotes the reaction [NR3C1 protein binds to HDAC2 protein] (PMID 32791177)
- Mifepristone inhibits the reaction [Dexamethasone results in decreased expression of HDAC2 protein] (PMID 31518422)
- Mifepristone inhibits the reaction [Dexamethasone results in increased expression of HDAC2 mRNA] (PMID 31518422, 32791177)
- Mifepristone inhibits the reaction [Dexamethasone results in increased expression of HDAC2 protein] (PMID 31518422)
- romidepsin inhibits the reaction [Dexamethasone results in decreased expression of HDAC2 protein] (PMID 31518422)
- Dexamethasone inhibits the reaction [Toluene 2,4-Diisocyanate results in increased activity of HDC protein] (PMID 18360087)
- Dexamethasone inhibits the reaction [Toluene 2,4-Diisocyanate results in increased expression of HDC mRNA] (PMID 15054596, 18360087)
- Enalaprilat inhibits the reaction [Dexamethasone results in increased expression of HMGB1 mRNA] (PMID 32494933)
- Enalaprilat inhibits the reaction [Dexamethasone results in increased expression of HMGB1 protein] (PMID 32494933)
- [Lithium Chloride co-treated with Pilocarpine] affects the reaction [Dexamethasone results in increased expression of HMGB1 mRNA] (PMID 32494933)
- [Lithium Chloride co-treated with Pilocarpine] affects the reaction [Dexamethasone results in increased expression of HMGB1 protein] (PMID 32494933)
- Acetylcarnitine affects the reaction [Dexamethasone results in increased expression of HMOX1 mRNA] (PMID 21986892)
- [beta-glycerophosphoric acid co-treated with Ascorbic Acid co-treated with Dexamethasone] affects the expression of HMOX1 mRNA (PMID 27028516)
- [beta-glycerophosphoric acid co-treated with Ascorbic Acid co-treated with Dexamethasone] affects the expression of HMOX1 protein (PMID 27028516)
- Hydrogen Peroxide affects the reaction [[beta-glycerophosphoric acid co-treated with Ascorbic Acid co-treated with Dexamethasone] affects the expression of HMOX1 mRNA] (PMID 27028516)
- Hydrogen Peroxide affects the reaction [[beta-glycerophosphoric acid co-treated with Ascorbic Acid co-treated with Dexamethasone] affects the expression of HMOX1 protein] (PMID 27028516)
- Hydrogen Peroxide affects the reaction [Quercetin affects the reaction [[beta-glycerophosphoric acid co-treated with Ascorbic Acid co-treated with Dexamethasone] affects the expression of HMOX1 mRNA]] (PMID 27028516)
- Hydrogen Peroxide affects the reaction [Quercetin affects the reaction [[beta-glycerophosphoric acid co-treated with Ascorbic Acid co-treated with Dexamethasone] affects the expression of HMOX1 protein]] (PMID 27028516)
- Melatonin affects the reaction [Dexamethasone results in increased expression of HMOX1 mRNA] (PMID 21986892)
- Quercetin affects the reaction [[beta-glycerophosphoric acid co-treated with Ascorbic Acid co-treated with Dexamethasone] affects the expression of HMOX1 mRNA] (PMID 27028516)
- Quercetin affects the reaction [[beta-glycerophosphoric acid co-treated with Ascorbic Acid co-treated with Dexamethasone] affects the expression of HMOX1 protein] (PMID 27028516)
- Quercetin affects the reaction [Hydrogen Peroxide affects the reaction [[beta-glycerophosphoric acid co-treated with Ascorbic Acid co-treated with Dexamethasone] affects the expression of HMOX1 protein]] (PMID 27028516)
- Acetylcarnitine affects the reaction [Dexamethasone results in increased expression of HMOX2 mRNA] (PMID 21986892)
- Melatonin affects the reaction [Dexamethasone results in increased expression of HMOX2 mRNA] (PMID 21986892)
- Dexamethasone promotes the reaction [TDO2 enhancer binds to HNRNPU protein] (PMID 19632204)
- Dexamethasone promotes the reaction [TDO2 promoter binds to HNRNPU protein] (PMID 19632204)
- Testosterone inhibits the reaction [Dexamethasone results in decreased expression of HOMER1 mRNA] (PMID 20032058)
- Testosterone inhibits the reaction [Dexamethasone results in decreased expression of HOPX mRNA] (PMID 20032058)
- Testosterone inhibits the reaction [Dexamethasone results in decreased expression of HPS1 mRNA] (PMID 20032058)
- Dexamethasone inhibits the reaction [Toluene 2,4-Diisocyanate results in increased expression of HRH1 mRNA] (PMID 15054595, 15513549, 18360087)
- Dexamethasone inhibits the reaction [HSD11B2 protein affects the metabolism of Corticosterone] (PMID 19490994)
- Testosterone inhibits the reaction [Dexamethasone results in increased expression of IAH1 mRNA] (PMID 20032058)
- [beta-glycerophosphoric acid co-treated with Ascorbic Acid co-treated with Dexamethasone] affects the expression of IBSP mRNA (PMID 27028516)
- Hydrogen Peroxide affects the reaction [[beta-glycerophosphoric acid co-treated with Ascorbic Acid co-treated with Dexamethasone] affects the expression of IBSP mRNA] (PMID 27028516)
- Quercetin affects the reaction [Hydrogen Peroxide affects the reaction [[beta-glycerophosphoric acid co-treated with Ascorbic Acid co-treated with Dexamethasone] affects the expression of IBSP mRNA]] (PMID 27028516)
- Dexamethasone inhibits the reaction [Carrageenan results in increased expression of ICAM1 mRNA] (PMID 27803785)
- Dexamethasone inhibits the reaction [nitrofen results in increased expression of ICAM1 mRNA] (PMID 12759764)
- Dexamethasone inhibits the reaction [nitrofen results in increased expression of ICAM1 protein] (PMID 12759764)
- Dexamethasone promotes the reaction [1-Naphthylisothiocyanate results in increased expression of ICAM1 protein] (PMID 18590720)
- Dexamethasone promotes the reaction [Losartan inhibits the reaction [Tobacco Smoke Pollution results in increased expression of ICAM1 protein]] (PMID 32812458)
- oxyhyponitrite inhibits the reaction [Dexamethasone results in decreased expression of ICAM1 mRNA] (PMID 11557319)
- Dexamethasone inhibits the reaction [[lipopolysaccharide, Escherichia coli O111 B4 co-treated with IFNG protein] results in increased expression of NOS2 mRNA] (PMID 12694877)
- Dexamethasone inhibits the reaction [Trinitrobenzenesulfonic Acid results in increased expression of IFNG mRNA] (PMID 16782535, 16867261)
- Dexamethasone inhibits the reaction [Trinitrobenzenesulfonic Acid results in increased expression of IFNG protein] (PMID 16867261)
- Testosterone inhibits the reaction [Dexamethasone results in increased expression of IFT81 mRNA] (PMID 20032058)
- Dexamethasone inhibits the reaction [nitrofen results in increased expression of IGF1 mRNA] (PMID 10370016)
- Dexamethasone inhibits the reaction [nitrofen results in increased expression of IGF1 protein] (PMID 10370016)
- Dexamethasone inhibits the reaction [nitrofen results in increased expression of IGF2 mRNA] (PMID 10370016)
- Dexamethasone inhibits the reaction [nitrofen results in increased expression of IGF2 protein] (PMID 10370016)
- Testosterone inhibits the reaction [Dexamethasone results in increased expression of IGFBP3 mRNA] (PMID 20032058)
- Testosterone inhibits the reaction [Dexamethasone results in decreased expression of IGFBP5 mRNA] (PMID 20032058)
- Testosterone inhibits the reaction [Dexamethasone results in decreased expression of IGSF1 mRNA] (PMID 20032058)
- Testosterone inhibits the reaction [Dexamethasone results in decreased expression of IGSF10 mRNA] (PMID 20032058)
- Dexamethasone inhibits the reaction [Trinitrobenzenesulfonic Acid results in increased expression of IL12B mRNA] (PMID 16867261)
- Dexamethasone inhibits the reaction [dinitrophenyl-bovine serum albumin results in increased expression of IL13 mRNA] (PMID 31751647)
- Dexamethasone inhibits the reaction [Carrageenan results in increased expression of IL1B protein] (PMID 23872256)
- Dexamethasone inhibits the reaction [IL1B protein results in increased activity of MMP9 protein] (PMID 15963473)
- Dexamethasone inhibits the reaction [IL1B protein results in increased activity of PLAT protein] (PMID 15963473)
- Dexamethasone inhibits the reaction [IL1B protein results in increased activity of [RELA protein binds to NFKB1 protein]] (PMID 15963473)
- Dexamethasone inhibits the reaction [IL1B protein results in increased degradation of NFKBIA protein] (PMID 15963473)
- Dexamethasone inhibits the reaction [IL1B protein results in increased expression of MMP9 mRNA] (PMID 15963473)
- Dexamethasone inhibits the reaction [IL1B protein results in increased expression of PLAT mRNA] (PMID 15963473)
- Dexamethasone inhibits the reaction [Oleic Acid results in increased expression of IL1B mRNA] (PMID 37696682)
- Dexamethasone inhibits the reaction [Trinitrobenzenesulfonic Acid results in increased expression of IL1B mRNA] (PMID 16782535, 16867261)
- Dexamethasone promotes the reaction [IL1B protein results in increased expression of SERPINE1 protein] (PMID 15963473)
- Mifepristone inhibits the reaction [Dexamethasone inhibits the reaction [IL1B protein results in increased activity of MMP9 protein]] (PMID 15963473)
- Mifepristone inhibits the reaction [Dexamethasone inhibits the reaction [IL1B protein results in increased expression of MMP9 mRNA]] (PMID 15963473)
- Mifepristone inhibits the reaction [Dexamethasone inhibits the reaction [IL1B protein results in increased expression of PLAT mRNA]] (PMID 15963473)
- RU 43044 inhibits the reaction [Dexamethasone inhibits the reaction [IL1B protein results in increased activity of MMP9 protein]] (PMID 15963473)
- RU 43044 inhibits the reaction [Dexamethasone inhibits the reaction [IL1B protein results in increased expression of MMP9 mRNA]] (PMID 15963473)
- RU 43044 inhibits the reaction [Dexamethasone inhibits the reaction [IL1B protein results in increased expression of PLAT mRNA]] (PMID 15963473)
- Dexamethasone inhibits the reaction [dinitrophenyl-bovine serum albumin results in increased expression of IL4 mRNA] (PMID 31751647)
- Dexamethasone inhibits the reaction [Trinitrobenzenesulfonic Acid results in decreased expression of IL4 mRNA] (PMID 16867261)
- Dexamethasone inhibits the reaction [Trinitrobenzenesulfonic Acid results in decreased expression of IL4 protein] (PMID 16867261)
- [Dexamethasone co-treated with IL6 protein] results in increased expression of ORM1 mRNA (PMID 15661831)
- Dexamethasone inhibits the reaction [1-Naphthylisothiocyanate results in increased expression of IL6 protein] (PMID 18590720)
- Dexamethasone inhibits the reaction [Alprostadil results in increased expression of IL6 protein] (PMID 7536779)
- Dexamethasone inhibits the reaction [Dinoprostone results in increased expression of IL6 protein] (PMID 7536779)
- Dexamethasone inhibits the reaction [Oleic Acid results in increased expression of IL6 mRNA] (PMID 37696682)
- pirinixic acid inhibits the reaction [[Dexamethasone co-treated with IL6 protein] results in increased expression of ORM1 mRNA] (PMID 15661831)
- Testosterone inhibits the reaction [Dexamethasone results in increased expression of IL6R mRNA] (PMID 20032058)
- [1-Methyl-3-isobutylxanthine co-treated with Dexamethasone co-treated with INS protein] inhibits the reaction [TGFB1 protein results in decreased expression of SENP2 protein] (PMID 29535048)
- [1-Methyl-3-isobutylxanthine co-treated with Dexamethasone co-treated with INS protein] inhibits the reaction [TGFB1 protein results in increased expression of MYC protein] (PMID 29535048)
- [1-Methyl-3-isobutylxanthine co-treated with Dexamethasone co-treated with INS protein] inhibits the reaction [TGFB1 protein results in increased expression of PTPN1 mRNA] (PMID 26739621)
- [1-Methyl-3-isobutylxanthine co-treated with Dexamethasone co-treated with INS protein] inhibits the reaction [TGFB1 protein results in increased expression of PTPN1 protein] (PMID 26739621)
- Acetylcysteine inhibits the reaction [Dexamethasone inhibits the reaction [Glucose results in increased secretion of INS protein]] (PMID 21888768)
- Dexamethasone inhibits the reaction [Glucose results in increased secretion of INS protein] (PMID 21888768)
- [INS co-treated with 1-Methyl-3-isobutylxanthine co-treated with Dexamethasone] affects the expression of POU5F1 mRNA (PMID 21350315)
- [INS co-treated with 1-Methyl-3-isobutylxanthine co-treated with Dexamethasone] results in decreased expression of SOX2 mRNA (PMID 21350315)
- [INS co-treated with 1-Methyl-3-isobutylxanthine co-treated with Dexamethasone] results in increased expression of PPARG mRNA (PMID 21350315)
- INS protein inhibits the reaction [Dexamethasone results in increased expression of PPARGC1A mRNA] (PMID 18972406)
- INS protein inhibits the reaction [Dexamethasone results in increased expression of SELENOP mRNA] (PMID 18972406)
- INS protein inhibits the reaction [Dexamethasone results in increased secretion of SELENOP protein] (PMID 18972406)
- 17-(dimethylaminoethylamino)-17-demethoxygeldanamycin inhibits the reaction [Dexamethasone inhibits the reaction [Glucose results in increased secretion of INS1 protein]] (PMID 31778773)
- Dexamethasone inhibits the reaction [Colforsin promotes the reaction [Glucose results in increased secretion of INS1 protein]] (PMID 25851902)
- Dexamethasone inhibits the reaction [Glucose results in increased secretion of INS1 protein] (PMID 25851902, 31778773)
- Dexamethasone inhibits the reaction [Potassium Chloride results in increased secretion of INS1 protein] (PMID 31778773)
- INS1 protein inhibits the reaction [Dexamethasone results in increased expression of PDK4 protein] (PMID 20181797)
- INS1 protein inhibits the reaction [Dexamethasone results in increased phosphorylation of PDP1 protein] (PMID 20181797)
- trichostatin A inhibits the reaction [Dexamethasone inhibits the reaction [Glucose results in increased secretion of INS1 protein]] (PMID 31778773)
- tubacin inhibits the reaction [Dexamethasone inhibits the reaction [Glucose results in increased secretion of INS1 protein]] (PMID 31778773)
- Testosterone inhibits the reaction [Dexamethasone results in decreased expression of IRS1 mRNA] (PMID 20032058)
- Testosterone inhibits the reaction [Dexamethasone results in decreased expression of ITSN1 mRNA] (PMID 20032058)
- Testosterone inhibits the reaction [Dexamethasone results in decreased expression of JADE1 mRNA] (PMID 20032058)
- Dexamethasone inhibits the reaction [Lipopolysaccharides results in increased expression of JAG1 mRNA] (PMID 18449946)
- Dexamethasone inhibits the reaction [nitrofen results in decreased expression of KCNA2 mRNA] (PMID 15088113)
- Dexamethasone inhibits the reaction [nitrofen results in decreased expression of KCNA2 protein] (PMID 15088113)
- Somatostatin inhibits the reaction [Dexamethasone results in increased expression of KCNA5 mRNA] (PMID 15955845)
- Testosterone inhibits the reaction [Dexamethasone results in decreased expression of KCNAB1 mRNA] (PMID 20032058)
- Dexamethasone inhibits the reaction [nitrofen results in decreased expression of KCNB1 mRNA] (PMID 15088113)
- Dexamethasone inhibits the reaction [nitrofen results in decreased expression of KCNB1 protein] (PMID 15088113)
- Fluoxetine inhibits the reaction [Dexamethasone results in increased expression of KCNK2 mRNA] (PMID 21069514)
- Fluoxetine inhibits the reaction [Dexamethasone results in increased expression of KCNK2 protein] (PMID 21069514)
- Dexamethasone inhibits the reaction [nitrofen results in decreased expression of KCNMA1 mRNA] (PMID 15088113)
- Dexamethasone inhibits the reaction [nitrofen results in decreased expression of KCNMA1 protein] (PMID 15088113)
- Testosterone inhibits the reaction [Dexamethasone results in decreased expression of KCNN4 mRNA] (PMID 20032058)
- Testosterone inhibits the reaction [Dexamethasone results in decreased expression of KIF1A mRNA] (PMID 20032058)
- Dexamethasone inhibits the reaction [KNG1 protein alternative form results in increased abundance of 6-Ketoprostaglandin F1 alpha] (PMID 4030047)
- Dexamethasone inhibits the reaction [KNG1 protein alternative form results in increased abundance of Dinoprostone] (PMID 4030047)
- Testosterone inhibits the reaction [Dexamethasone results in decreased expression of LALBA mRNA] (PMID 20032058)
- Testosterone inhibits the reaction [Dexamethasone results in decreased expression of LAMA5 mRNA] (PMID 20032058)
- Dexamethasone inhibits the reaction [Freund's Adjuvant results in increased expression of LCN2 mRNA] (PMID 21149847)
- Testosterone inhibits the reaction [Dexamethasone results in decreased expression of LHX2 mRNA] (PMID 20032058)
- Testosterone inhibits the reaction [Dexamethasone results in decreased expression of LOXL1 mRNA] (PMID 20032058)
- Atorvastatin inhibits the reaction [Dexamethasone results in increased expression of LPL mRNA] (PMID 38971901)
- Progesterone inhibits the reaction [Dexamethasone results in increased activity of LPL protein] (PMID 12906939)
- Atorvastatin inhibits the reaction [Dexamethasone results in decreased expression of LRP5 mRNA] (PMID 38971901)
- Testosterone inhibits the reaction [Dexamethasone results in decreased expression of LSM7 mRNA] (PMID 20032058)
- Testosterone inhibits the reaction [Dexamethasone results in increased expression of LTBP2 mRNA] (PMID 20032058)
- LTF protein inhibits the reaction [Dexamethasone results in increased abundance of Reactive Oxygen Species] (PMID 24587916)
- Testosterone inhibits the reaction [Dexamethasone results in decreased expression of LUM mRNA] (PMID 20032058)
- Testosterone inhibits the reaction [Dexamethasone results in increased expression of MAP1B mRNA] (PMID 20032058)
- Testosterone inhibits the reaction [Dexamethasone results in increased expression of MAP1LC3B mRNA] (PMID 20032058)
- Testosterone inhibits the reaction [Dexamethasone results in decreased expression of MAP2K6 mRNA] (PMID 20032058)
- 2-(2-amino-3-methoxyphenyl)-4H-1-benzopyran-4-one inhibits the reaction [Dexamethasone affects the reaction [Bacterial Toxins results in increased expression of MAPK1 protein modified form]] (PMID 15353912)
- Dexamethasone affects the reaction [Bacterial Toxins results in increased expression of MAPK1 protein modified form] (PMID 15353912)
- 4-(4-fluorophenyl)-2-(4-hydroxyphenyl)-5-(4-pyridyl)imidazole inhibits the reaction [Dexamethasone affects the localization of MAPK14 protein modified form] (PMID 20181797)
- Dexamethasone results in increased phosphorylation of and affects the localization of MAPK14 protein (PMID 20181797)
- Testosterone inhibits the reaction [Dexamethasone results in decreased expression of MAPK14 protein] (PMID 21094144)
- 2-(2-amino-3-methoxyphenyl)-4H-1-benzopyran-4-one inhibits the reaction [Dexamethasone affects the reaction [Bacterial Toxins results in increased expression of MAPK3 protein modified form]] (PMID 15353912)
- Dexamethasone affects the reaction [Bacterial Toxins results in increased expression of MAPK3 protein modified form] (PMID 15353912)
- Atorvastatin inhibits the reaction [Dexamethasone results in decreased expression of MAPK8 mRNA] (PMID 38971901)
- Atorvastatin inhibits the reaction [Dexamethasone results in decreased expression of MAPK9 mRNA] (PMID 38971901)
- Testosterone inhibits the reaction [Dexamethasone results in decreased expression of MBL2 mRNA] (PMID 20032058)
- Testosterone inhibits the reaction [Dexamethasone results in increased expression of MBNL1 mRNA] (PMID 20032058)
- Testosterone inhibits the reaction [Dexamethasone results in increased expression of MC5R mRNA] (PMID 20032058)
- Testosterone inhibits the reaction [Dexamethasone results in decreased expression of MCAM mRNA] (PMID 20032058)
- Testosterone inhibits the reaction [Dexamethasone results in increased expression of MCL1 mRNA] (PMID 20032058)
- Testosterone inhibits the reaction [Dexamethasone results in decreased expression of MCOLN2 mRNA] (PMID 20032058)
- Testosterone inhibits the reaction [Dexamethasone results in decreased expression of ME1 mRNA] (PMID 20032058)
- Testosterone inhibits the reaction [Dexamethasone results in decreased expression of MFAP5 mRNA] (PMID 20032058)
- Mifepristone inhibits the reaction [Dexamethasone results in increased expression of MIR134 mRNA] (PMID 33619658)
- MIR134 mRNA affects the reaction [Dexamethasone results in decreased expression of SOX2 mRNA] (PMID 33619658)
- [Polyribonucleotides results in decreased expression of MIR17 mRNA] inhibits the reaction [Dexamethasone results in increased expression of MIR17 mRNA] (PMID 34537908)
- Dexamethasone inhibits the reaction [Hydrogen Sulfide results in increased expression of MMP2 mRNA] (PMID 24722316)
- Dexamethasone inhibits the reaction [Hydrogen Sulfide results in increased expression of MMP2 protein] (PMID 24722316)
- Mifepristone inhibits the reaction [Dexamethasone inhibits the reaction [Hydrogen Sulfide results in increased expression of MMP2 mRNA]] (PMID 24722316)
- Mifepristone inhibits the reaction [Dexamethasone inhibits the reaction [Hydrogen Sulfide results in increased expression of MMP2 protein]] (PMID 24722316)
- Dexamethasone inhibits the reaction [Hydrogen Sulfide results in increased expression of MMP9 mRNA] (PMID 24722316)
- Dexamethasone inhibits the reaction [Hydrogen Sulfide results in increased expression of MMP9 protein] (PMID 24722316)
- Dexamethasone inhibits the reaction [Phosgene results in increased expression of MMP9 mRNA] (PMID 21941784)
- Dexamethasone inhibits the reaction [Phosgene results in increased expression of MMP9 protein] (PMID 21941784)
- Dexamethasone inhibits the reaction [sephadex results in increased expression of MMP9 mRNA] (PMID 25878373)
- Dexamethasone promotes the reaction [Losartan inhibits the reaction [Tobacco Smoke Pollution results in increased expression of MMP9 protein]] (PMID 32812458)
- Mifepristone inhibits the reaction [Dexamethasone inhibits the reaction [Hydrogen Sulfide results in increased expression of MMP9 mRNA]] (PMID 24722316)
- Mifepristone inhibits the reaction [Dexamethasone inhibits the reaction [Hydrogen Sulfide results in increased expression of MMP9 protein]] (PMID 24722316)
